PBK/AKT/FOSLI pathway regulating the invasive trophoblast cell lineage and trophoblast cell-directed uterine spiral artery remodeling
Regulatory Pathways Controlling the Endovascular Invasive Trophoblast Cell Lineage. Michael J. Soares, et al. J Reprod Dev. ;58(3):283-287. PMC3892672, Fig. 2

PBK/AKT/FOSLI pathway regulating the invasive trophoblast cell lineage and trophoblast cell-directed uterine spiral artery remodeling. Disruptions in the PJ3K/AKT/FOSLI pathway leads to pregnancy related disease, including early pregnancy loss, preeclampsia, pre-term birth, and intrauterine growth restriction (IUGR).

Possible Homo sapiens genes, matched automatically to the figure's text: PIK3R6, PIK3CG, PIK3R3, PIK3R5, PIK3R4, PIK3CA, FOSL1, PIK3CB, PIK3CD, AKT1, AKT2, AKT3
